D-glucarate degradation I

Organism: Escherichia coli K-12 MG1655
Source: EcoCyc 27.1

Steps:
1. D-glucarate => 5-dehydro-4-deoxy-D-glucarate + H2O (EC 4.2.1.40; GLUCARDEHYDRA-RXN)
   enzyme: D-glucarate dehydratase, encoded by gudD (b2787); cofactors: Mg2+; inhibited by Mn2+, p-chloromercuriphenylsulfonate, galactarate, xylarohydroxamate (competitive), 4-deoxy-D-glucarate (competitive), Co2+, D-idarate, L-tartrate; Km D-glucarate 60 µM; evidence: experimental, PMID 9772162, 10769114, 11513584. Note: The enzyme was originally isolated from E. coli strain CR63MA, but is present in other strains including K-12 [PMID 13971911]  The Km for L-idarate is 16 µM [PMID 9772162].
2. 5-dehydro-4-deoxy-D-glucarate <=> (2R)-tartronate semialdehyde + pyruvate (EC 4.1.2.20; KDGALDOL-RXN)
   enzyme: α-dehydro-β-deoxy-D-glucarate aldolase, encoded by garL (b3126); cofactors: Mg2+; inhibited by a pentaric acid, chloride, nitrate, a hexaric acid, 3-deoxy-α-D-manno-octulosonate (competitive), fluoride, EDTA, 2-dehydro-3-deoxy-D-gluconate 6-phosphate (competitive), hydrogen cyanide, D-glucarate, 2-keto-D-gluconate (competitive), ketodeoxyheptonate, a tetrarate, a hexonic acid, acetate, a hexuronate, bromide, diphosphate, galactarate, a xylarate; Km 5-dehydro-4-deoxy-D-glucarate 0.065 µM, 5-dehydro-4-deoxy-D-glucarate 65 µM; kcat 5-dehydro-4-deoxy-D-glucarate 27.3 /s; evidence: experimental, PMID 9772162, 10393309. Note: The enzyme was first isolated from E. coli strain CR63MA but is known to occur in other strains including K-12 [PMID 6999115].  The equilibrium constant lies far in the direction of cleavage.
3. (2R)-tartronate semialdehyde + NAD(P)H + H+ => NAD(P)+ + D-glycerate (EC 1.1.1.60; TSA-REDUCT-RXN)
   enzyme: tartronate semialdehyde reductase, encoded by garR (b3125); evidence: experimental, PMID 9772162
4. ATP + D-glycerate => H+ + 2-phospho-D-glycerate + ADP (EC 2.7.1.165; GKI-RXN)
   enzyme: glycerate 2-kinase, encoded by garK (b3124); Km D-glycerate 56 µM, ATP 200 µM, D-glycerate 51 µM, ATP 61 µM; kcat ATP 2.5 /s; evidence: experimental, PMID 4887503, 9772162, 25823014, 18675808
   enzyme: glycerate 2-kinase, encoded by glxK (b0514); Km D-glycerate 86 µM, ATP 121 µM, D-glycerate 70 µM, ATP 50 µM; evidence: experimental, PMID 4887503, 25823014, 18675808. Note: The enzyme is specific for the D isomer of glycerate [PMID 4887503].

Genes (5): gudD, garL, garR, garK, glxK

Identifier: GLUCARDEG-PWY
Synonyms: D-glucarate catabolism
Pathway class: D-Glucarate Degradation
Part of: superpathway of D-glucarate and D-galactarate degradation
Linked pathways: 2-phospho-D-glycerate -> glycolysis I (from glucose 6-phosphate); pyruvate -> glycolysis I (from glucose 6-phosphate)
Evidence: experimental

Summary:
E. coli can use both diacid sugars D-glucarate and galactarate as the sole source of carbon for growth. The initial step in the degradation of D-glucarate is its dehydration to 5-keto-4-deoxy-D-glucarate by D-glucarate dehydratase. The subsequent steps in this pathway, cleavage of 5-keto-4-deoxy-D-glucarate into pyruvate and tartronate semialdehyde by α-dehydro-β-deoxy-D-glucarate aldolase, reduction of tartronate semialdehyde to D-glycerate by tartronate semialdehyde reductase, and phosphorylation of D-glycerate to form 2-phosphoglycerate by glycerate 2-kinase 1, are shared with the D-galactarate degradation I pathway.

Review: Mandrand-Berthelot, M.-A., Condemine, G., and Hugouvieux-Cotte-Pattat, N., EcoSal Module 3.4.2
